TCA cycle (PW000779)

Organism: Escherichia coli K-12 MG1655
Source: ECMDB

Reactions of these enzymes among the pathway's metabolites:
1. Oxoglutaric acid + NAD + Coenzyme A => NADH + Carbon dioxide + Succinyl-CoA; enzyme: 2-oxoglutarate dehydrogenase E1 component (sucA), Dihydrolipoyl dehydrogenase (lpdA), Dihydrolipoyllysine-residue succinyltransferase component of 2-oxoglutarate dehydrogenase complex (sucB)
2. Succinyl-CoA + Adenosine diphosphate + Phosphate + ADP => Adenosine triphosphate + Coenzyme A + Succinic acid; enzyme: Succinyl-CoA ligase [ADP-forming] subunit alpha (sucD), Succinyl-CoA ligase [ADP-forming] subunit beta (sucC)
3. Succinic acid + Ubiquinone-1 => Ubiquinol-1 + Fumaric acid; enzyme: Succinate dehydrogenase cytochrome b556 subunit (sdhC), Succinate dehydrogenase flavoprotein subunit (sdhA), Succinate dehydrogenase hydrophobic membrane anchor subunit (sdhD), Succinate dehydrogenase iron-sulfur subunit (sdhB)
4. Fumaric acid + Water => L-Malic acid; enzyme: Fumarate hydratase class I, aerobic (fumA), Fumarate hydratase class I, anaerobic (fumB), Fumarate hydratase class II (fumC)
5. L-Malic acid => Fumaric acid + Water (PMID 22102590); enzyme: Fumarate hydratase class I, aerobic (fumA)
6. L-Malic acid + NAD => Oxalacetic acid + NADH (PMID 22102590); enzyme: Malate dehydrogenase (mdh)
7. Oxalacetic acid + Water + Acetyl-CoA => Citric acid + Coenzyme A + Hydrogen Ion; enzyme: Citrate synthase (gltA)
8. Citric acid <=> cis-Aconitic acid + Water (R01325; PMID 21988831); enzyme: Aconitate hydratase 1 (acnA), Aconitate hydratase 2 (acnB)
9. Water + cis-Aconitic acid <=> Citric acid; enzyme: Aconitate hydratase 1 (acnA), Aconitate hydratase 2 (acnB)
10. cis-Aconitic acid + Water => D-threo-Isocitric acid; enzyme: Aconitate hydratase 1 (acnA), Aconitate hydratase 2 (acnB)
11. D-threo-Isocitric acid + NADP => Carbon dioxide + NADPH + Oxoglutaric acid; enzyme: Isocitrate dehydrogenase [NADP] (icd)
12. L-Malic acid + Quinone => Oxalacetic acid + Hydroquinone; enzyme: Malate:quinone oxidoreductase (mqo)
13. Succinyl-CoA + Adenosine diphosphate + Phosphate => Adenosine triphosphate + Coenzyme A + Succinic acid; enzyme: Succinyl-CoA ligase [ADP-forming] subunit alpha (sucD), Succinyl-CoA ligase [ADP-forming] subunit beta (sucC)

Proteins:
2-oxoglutarate dehydrogenase E1 component (sucA, b0726, P0AFG3); Aconitate hydratase 1 (acnA, b1276, P25516); Aconitate hydratase 2 (acnB, b0118, P36683); Citrate synthase (gltA, b0720, P0ABH7); Dihydrolipoyl dehydrogenase (lpdA, b0116, P0A9P0); Dihydrolipoyllysine-residue succinyltransferase component of 2-oxoglutarate dehydrogenase complex (sucB, b0727, P0AFG6); Fumarate hydratase class I, aerobic (fumA, b1612, P0AC33); Fumarate hydratase class I, anaerobic (fumB, b4122, P14407); Fumarate hydratase class II (fumC, b1611, P05042); Isocitrate dehydrogenase [NADP] (icd, b1136, P08200); Malate dehydrogenase (mdh, b3236, P61889); Malate:quinone oxidoreductase (mqo, b2210, P33940); Succinate dehydrogenase cytochrome b556 subunit (sdhC, b0721, P69054); Succinate dehydrogenase flavoprotein subunit (sdhA, b0723, P0AC41); Succinate dehydrogenase hydrophobic membrane anchor subunit (sdhD, b0722, P0AC44); Succinate dehydrogenase iron-sulfur subunit (sdhB, b0724, P07014); Succinyl-CoA ligase [ADP-forming] subunit alpha (sucD, b0729, P0AGE9); Succinyl-CoA ligase [ADP-forming] subunit beta (sucC, b0728, P0A836)

Metabolites:
ADP; Acetyl-CoA; Adenosine triphosphate; Carbon dioxide; Citric acid; Coenzyme A; D-threo-Isocitric acid; FAD; Fumaric acid; Hydrogen ion; Hydroquinone; L-Malic acid; NAD; NADH; NADP; NADPH; Oxalacetic acid; Oxoglutaric acid; Phosphate; Quinone; Succinic acid; Succinyl-CoA; Ubiquinol-1; Ubiquinone-1; Water; cis-Aconitic acid; ferroheme b